Possible Homo sapiens genes, matched automatically to the figure's text: BAD, LZTR1, EGFR

Caption: Working model for NS action. The model is based on past and present results as detailed in Discussion. In brief, stimulation of RSV growth may result from (i) subversion of IFN signaling by NS proteins and (ii and iii) suppression of premature apoptosis by the NS-dependent PI3K→AKT→NF-κB pathway and NS-independent EGFR→ERK pathway. These pathways are incomplete, and multiple crossovers are possible but not shown to avoid complexity. Notable among them are sphingosine kinase, which mediates the activation of ERK and AKT (), and multiple protein kinase C isoforms that play an important role in activating ERK and NF-κB (, ).
Paper: Nonstructural Proteins of Respiratory Syncytial Virus Suppress Premature Apoptosis by an NF-κB-Dependent, Interferon-Independent Mechanism and Facilitate Virus Growth . Vira Bitko, et al. J Virol. 2007 Feb;81(4):1786-1795. PMC1797585, F9
Pathway figure: Working model for NS action
